Olfr1265 (MGI:MGI:3031099)
Organism: Mus musculus
Type: Gene Ontology causal activity model

Annotated activities:
- Or4x11 acts causally upstream of or within G protein-coupled receptor signaling pathway [sequence alignment: PMID 14611657]
- Or4x11 acts causally upstream of or within sensory perception of smell [sequence alignment: PMID 14611657]
- Or4x11 has olfactory receptor activity [sequence alignment: PMID 14611657]
Other statements:
- Or4x11 (located in membrane) [sequence alignment: PMID 14611657]